Relations of Homo sapiens alpha,alpha-trehalose in Recon X, through Pathway Commons
Pathway Commons derived these pairs by rule from the database's reactions. Any PMIDs belong to those reactions, and may not test the pair.

alpha,alpha-trehalose is used to produce D-glucopyranose [PMID 9427547, 12065209].